SynGO synapse annotation of Clstn1
Organism: Mus musculus
Type: Gene Ontology causal activity model
Rationale: Fig.3: "Excitatory synaptic transmission is reduced in juvenile Cst-1 KO mice" Figure 5: "Calsyntenin-1 colocalizes with dendritic endosomes that transport NMDA receptor subunits" - "the considerable degree of colocalization of dendritic calsyntenin-1 puncta with both the transferrin receptor (TfR), a marker for recycling endosomes, as well as with APP, which is carried in early endosomal calsyntenin-1 vesicles (Steuble et al., 2012), indicates that dendritic calsyntenin-1-associated vesicles are involved in transport of both early and recycling endosomal organelles (Fig. 5A,B). Importantly, dendritic calsyntenin-1 also colocalizes with NMDA receptor subunits (Fig. 5C,D)." Figure 6: "Levels of GluN2B subunit-containing NMDA receptors are increased in juvenile Cst-1 KO mice" Figure 7: "Enhanced NMDA receptor-dependent LTP at Schaffer collateral-CA1 pyramidal cell synapses in juvenile Cst-1 KO mice" Figure 8: "The spine-type distribution is altered in CA1 pyramidal cells from juvenile Cst-1 KO mice" Note: the transport defect proposed by the authors is considered the primary function of the protein in this paper. The downstream functional consequence are not annotated separately.. Experimental description: - "Primary dissociated hippocampal cultures were prepared from embryonic day 18 mice as described previously (Kaech and Banker, 2006)."

Annotated activities:
1. activity of Clstn1 [cell fractionation, cell-based assay, confocal microscopy, field potential recording, immunodetection assay, knockout, patch-clamp recording, qualitative western immunoblotting: PMID 24966372]
   part of: neurotransmitter receptor transport to postsynaptic membrane (occurs in glutamatergic synapse (part of hippocampal formation)) [PMID 24966372]

Gene products: Clstn1